phenguignardic acid biosynthetic gene cluster (FunBGCs FBGC00407)

Organism: Aspergillus terreus NIH2624
Core enzymes: NRPS-like

Genes, in cluster order
- pgnA (ATEG_08899; EAU31031.1; 946 aa, -): NRPS-like enzyme PgnA

References: PMID 26851300, doi:10.1016/j.fgb.2016.01.014